Organism: Caenorhabditis elegans

Receptors in cell-cell communication lists:
daf-2 (Insulin-like receptor): listed by Armingol 2022; Insulin signaling; secreted; ILP to IGFR; literature supported

Ligand: ins-15